Curated chemical-gene interactions, Comparative Toxicogenomics Database
Organism: Homo sapiens

The compound results in decreased activity of protein:
- SLC12A2 (PMID 29959396)

Interactions in context:
- the compound inhibits the reaction [SLC12A2 protein results in increased uptake of Rubidium] (PMID 29959396)

Effects on cell and tissue processes:
- the compound metabolite results in increased protein modification process, in Microsomes, Liver (PMID 26528891)
- [Acebutolol co-treated with the compound] results in decreased regulation of blood pressure, in Cardiovascular System (PMID 3289874)
- [urapidil co-treated with the compound] results in decreased regulation of blood pressure, in Cardiovascular System (PMID 3289874)

Compound: piretanide (MeSH C015451)
